EC 1.13.11.24: quercetin 2,3-dioxygenase (BRENDA) (part 2 of 2)

Sun, Y.J.; Huang, Q.Q.; Tano, T.; Itoh, S. Flavonolate complexes of M(II) (M = Mn, Fe, Co, Ni, Cu, and Zn). Structural and functional models for the ES (enzyme-substrate) complex of quercetin 2,3-dioxygenase (2013), Inorg. Chem., 52, 10936-10948.
Organisms: Aspergillus japonicus
Natural substrates and products: quercetin + O2 -> 2-(3,4-dihydroxybenzoyloxy)-4,6-dihydroxybenzoate + CO + H+
Substrates and products: quercetin 2,3-dioxygenase activates molecular oxygen to catalyze the oxygenative ring-opening reaction of the O-heterocycle of quercetin to the corresponding depside (phenolic carboxylic acid esters) and carbon monoxide
Metals and ions: Cu2+ (required, mononuclear copper(II) active site, binding structure, X-ray diffraction and NMR analysis, overview. Direct coordinative interaction between copper(II) ion and the carboxylate group of Glu73. Complexes modeling, overview)
KM: kinetics of enzyme-substrate complexes of the active site of MII-containing quercetin 2,3-dioxygenase, overview
Function: synthesis of a series of flavonolate complexes as structural and functional models for the enzyme-substrate complexes of the active site of MII-containing quercetin 2,3-dioxygenase, structure analysis, overview
Post-translational modification: glycoprotein
Subunits: homodimer (bicupin enzyme)
Names used: 2,3-QD

Kumar, M.; Zapata, A.; Ramirez, A.; Bowen, S.; Francisco, W.; Farmer, P. Nitrosyl hydride (HNO) replaces dioxygen in nitroxygenase activity of manganese quercetin dioxygenase (2011), Proc. Natl. Acad. Sci. USA, 108, 18926-18931.
Organisms: Bacillus subtilis
Natural substrates and products: quercetin + O2 -> 2-(3,4-dihydroxybenzoyloxy)-4,6-dihydroxybenzoate + CO + H+ (quercetin dioxygenase catalyzes the oxidation of the flavonol quercetin with dioxygen, cleaving the central heterocyclic ring and releasing CO)
Substrates and products: quercetin + O2 -> 2-(3,4-dihydroxybenzoyloxy)-4,6-dihydroxybenzoate + CO + H+
Metals and ions: Co2+ (can partly substitute for Mn2+); Cu2+ (can partly substitute for Mn2+); Fe2+ (can partly substitute for Mn2+); HNO (nitrosyl hydride replaces dioxygen in nitroxygenase activity of manganese quercetin dioxygenase resulting in the incorporation of both N and O atoms into the product. Turnover is demonstrated by consumption of quercetin and other related substrates under anaerobic conditions in the presence of HNO-releasing compounds and the enzyme. As with dioxygenase activity, a nonenzymatic base-catalyzed reaction of quercetin with HNO isobserved above pH 7, but no enhancement of this basal reactivity is found upon addition of divalent metal salts. Unique and regioselective N-containing products are characterized by MS analysis for both the enzymatic and nonenzymatic reactions); Mn2+ (preferred divalent metal ion); the enzyme from Bacillus subtilis is active with several divalent metal cofactors such as Fe, Mn, and Co, although Mn(II) is the preferred cofactor for this enzyme; Ni2+ (can partly substitute for Mn2+. Nickel is a poor cofactor.)
KM: kinetics, modeling, overview; 0.004 mM for quercetin (pH 7.0, temperature not specified in the publication)
kcat/KM: 33000 mM-1 s-1 for quercetin (pH 7.0, temperature not specified in the publication)
pH optimum: 7 (assay at)
pH range: nonenzymatic, basal reactivity of sodium trioxodinitrate/Na2N2O3 (Angeli's salt) as HNO donor with quercetin initiates above pH 7.0
Cloning: expression of Fe-QDO in Escherichia coli
Names used: Co-QDO; Fe-QDO; manganese quercetin dioxygenase; Mn-QDO; QDO; quercetin dioxygenase

Fusetti, F., Schröter, K.H.; Steiner, R.A.; van Noort, P.I.; Pijning, T.; Rozeboom, H.J.; Kalk, K.H.; Egmond, M.R.; Dijkstra, B.W. Crystal structure of the copper-containing quercetin 2,3-dioxygenase from Aspergillus japonicus (2002), Structure, 2, 259-268.
Organisms: Aspergillus japonicus
Protein: Q7SIC2
Natural substrates and products: quercetin 2,3-dioxygenase is a copper-containing enzyme that catalyzes the insertion of molecular oxygen into polyphenolic flavonols
Metals and ions: Cu2+ (required, enzyme-bound, structure, overview. Manual docking, different geometries of the copper site)
Function: Manual docking of the substrate quercetin into the active site showed that the different geometries of the copper site might be of catalytic importance
Subunits: homodimer (he enzyme forms homodimers, which are stabilized by an N-linked heptasaccharide at the dimer interface. The mononuclear type 2 copper center displays two distinct geometries: a distorted tetrahedral coordination, formed by His66, His68, His112, and a water molecule, and a distorted trigonal bipyramidal environment, which additionally comprises Glu73. Manual docking of the substrate quercetin into the active site showed that the different geometries of the copper site might be of catalytic importance)
Crystal structure: copper-containing quercetin 2,3-dioxygenase, X-ray diffraction structure determination and analysis at 1.6 A resolution

Volkman, J.; Nicholas, K. A synthetic quest for tris(imidazolyl) carboxylates and their metal complexes: active site models for quercetin 2,3-dioxygenases and other non-heme redox metalloenzymes (2012), Tetrahedron, 68, 3368-3376.
Organisms: Aspergillus japonicus
Cofactors: a non-heme redox metalloenzyme
Metals and ions: a non-heme redox metalloenzyme
Inhibitors (-): (1Z,3Z)-N,N'-di(pyridin-2-yl)-1H-isoindole-1,3(2H)-diimine; 2-(4-{bis[1-methyl-2-(propan-2-yl)-1H-imidazol-4-yl]methyl}-1-methyl-1H-imidazol-2-yl)-2-methylpropanoic acid; 2-{4-[hydroxy(di-1H-imidazol-4-yl)methyl]-1H-imidazol-2-yl}-2-methylpropanoic acid; chloro[(4-phenoxy-1,4,7-triazonan-1-yl-kappa3N1,N4,N7)acetato-kappaO]copper; [3-(hydroxy-kappaO)-2-phenyl-4H-chromen-4-onato-kappaO4][bis(triphenylphosphane)]copper; {N,N-bis[(1-methyl-1H-imidazol-4-yl-kappaN3)methyl]glycinato-kappa2N,O}(dichloro)ferrate(1-)
Function: synthetic routes to tris(imidazolyl)carboxylate ligands, {N,N-bis[(1-methyl-1H-imidazol-4-yl-kappaN3)methyl]glycinato-kappa2N,O}(dichloro)ferrate(1-), [3-(hydroxy-kappaO)-2-phenyl-4H-chromen-4-onato-kappaO4][bis(triphenylphosphane)]copper, (1Z,3Z)-N,N'-di(pyridin-2-yl)-1H-isoindole-1,3(2H)-diimine, chloro[(4-phenoxy-1,4,7-triazonan-1-yl-kappa3N1,N4,N7)acetato-kappaO]copper,2-{4-[hydroxy(di-1H-imidazol-4-yl)methyl]-1H-imidazol-2-yl}-2-methylpropanoic acid, and 2-(4-{bis[1-methyl-2-(propan-2-yl)-1H-imidazol-4-yl]methyl}-1-methyl-1H-imidazol-2-yl)-2-methylpropanoic acid, and representative metal complexes, which provide more accurate active site models for several classes of redox metalloenzymes, complex structures, detailed overview

Nianios, D.; Thierbach, S.; Steimer, L.; Lulchev, P.; Klostermeier, D.; Fetzner, S. Nickel quercetinase, a promiscuous metalloenzyme metal incorporation and metal ligand substitution studies (2015), BMC Biochem., 16, 10 .
Organisms: Streptomyces sp. FLA
Protein: queD (A2VA43)
Natural substrates and products: quercetin + O2 -> 2-(3,4-dihydroxybenzoyloxy)-4,6-dihydroxybenzoate + CO + H+
Metals and ions: Co2+ (activates, enzyme-bound); Fe2+ (enzyme-bound, only poorly supports catalytic activity); Fe3+ (enzyme-bound); Mn2+ (activates, enzyme-bound); the enzyme is metal-dependent. Cu2+ and Zn2+ do not support catalytic activity. Heterologous formation of catalytically active, native QueD holoenzyme requires Ni2+, Co2+ or Mn2+, i.e. metal ions that prefer an octahedral coordination geometry, and an intact 3His/1Glu motif or a 4His environment of the metal. The observed metal occupancies suggest that metal incorporation into QueD is governed by the relative stability of the resulting metal complexes, rather than by metal abundance. Ni2+ most likely is the physiologically relevant cofactor of QueD of Streptomyces sp. FLA, metal content analysis of wild-type and mutant enzymes, detailed overview; Ni2+ (activates best, enzyme-bound, a nickel quercetinase. Ni2+ ions support correct folding, the catalytic activity of wild-type QueD is likely mediated by a Ni2+ center); Zn2+ (enzyme-bound)
Specific activity: 8 µmol/min/mg (purified recombinant Fe2+-supplemented enzyme, pH 8.0, 30°C); 18 µmol/min/mg (purified recombinant Mn2+-supplemented enzyme, pH 8.0, 30°C); 30 µmol/min/mg (purified recombinant Co2+-supplemented enzyme, pH 8.0, 30°C); 137 µmol/min/mg (purified recombinant Ni2+-supplemented enzyme, pH 8.0, 30°C)
Function: evolution (quercetinases are metal-dependent dioxygenases of the cupin superfamily); malfunction (replacement of individual amino acids of the 3His/1Glu metal binding motif by alanine drastically reduces or abolishes quercetinase activity and affects its structural integrity. Only substitution of the glutamate ligand (E76) by histidine results in Ni- and Co-QueD variants that retain the native fold and show residual catalytic activity); physiological function (conversion of quercetin to 2-protocatechuoylphloroglucinol carboxylic acid is catalyzed by quercetinase, i.e. flavonol 2,4-dioxygenase. The the catalytic activity of wild-type QueD is likely mediated by a Ni2+ center)
Localisation: cytoplasm
Source tissue: Streptomyces sp. strain FLA grows very poorly on quercetin as sole carbon source. The cells grow on medium supplemented with Mn2+, Zn2+, or Co2+
Variants: E76D (site-directed mutagenesis, the mutant retains marginal activity); E76H (site-directed mutagenesis, the mutation results in Ni- and Co-QueD variants that retain the native fold and show residual catalytic activity); H69A (site-directed mutagenesis, the mutant retains marginal activity); H71A (site-directed mutagenesis, the mutant retains marginal activity); the metal-ligating amino acids for the structural integrity and function of Ni-QueD, the individual residues of the 3His/1Glu motif are replaced by site-directed mutagenesis
Subunits: dimer (the enzyme is a dimer of monocupin subunits)
pH optimum: 8 (assay at)
Temperature optimum: 30 °C (assay at)
Cloning: gene queD, recombinant expression of C-terminally Strep-tagged wild-type and mutant enzymes in Escherichia coli in CoCl2- or MnCl2-supplemented medium
Purification: recombinant C-terminally Strep-tagged wild-type and mutant enzymes from Escherichia coli to electrophoretic homogeneity by hydrophobic interaction chromatography, dialysis, two different steps of anion exchange chromatography, dialysis and ultrafiltration
Names used: Co-QueD; Fe-QueD; flavonol 2,4-dioxygenase; Mn-QueD; Ni-QueD; nickel quercetinase; QueD; quercetinase

Sun, Y.; Li, P.; Huang, Q.; Zhang, J.; Itoh, S. Dioxygenation of flavonol catalyzed by copper(II) complexes supported by carboxylate-containing ligands structural and functional models of quercetin 2,4-dioxygenase (2017), Eur. J. Inorg. Chem., 2017, 1845-1854 .
Organisms: Aspergillus japonicus
Substrates and products: a flavonolate ion (fla-, deprotonated substrate) is bound through the 3-hydroxy group to the copper(II) ion, which exhibits a distorted squarepyramidal geometry. The bound substrate is stabilized by Glu73 through a hydrogen-bonding interaction. Synthesis of a set of copper(II) complexes [CuIILn(AcO)] and their flavonolate adducts [CuIILn(fla)] with the series of carboxyl-group-containing ligands LnH, the treatment of the ligands with CuII(OAc)2xH2O gives the corresponding mononuclear copper(II) complexes [CuIILn(OAc)], dioxygenation of flavonol catalyzed by the binary complexes [CuIILn(AcO)] (multiturnover reaction), kinetics, overview
Metals and ions: Cu2+ (required, a flavonolate ion (fla-, deprotonated substrate) is bound through the 3-hydroxy group to the copper(II) ion, which exhibits a distorted squarepyramidal geometry); synthesis of a set of copper(II) complexes [CuIILn(AcO)] and their flavonolate adducts [CuIILn(fla)] with the series of carboxyl-group-containing ligands LnH, the treatment of the ligands with CuII(OAc)2xH2O gives the corresponding mononuclear copper(II) complexes [CuIILn(OAc)], ligand structures, mass spectrometric analysis, overview
Function: malfunction (the mutational removal of Glu73 causes a loss of enzyme activity); residue Glu73 plays an important role in the catalytic reaction
Names used: 2,4-QD; quercetin 2,4-dioxygenase

El Hadrami, A.; Islam, M.R.; Adam, L.R.; Daayf, F. A cupin domain-containing protein with a quercetinase activity (VdQase) regulates Verticillium dahliaes pathogenicity and contributes to counteracting host defenses (2015), Front. Plant Sci., 6, 440 .
Organisms: Verticillium dahliae, Verticillium dahliae ATCC MYA-4575
Protein: CHTF2 (G2WY50) (isolates namely Vd1396-9 (Vd9) and Vd1398-21 (Vd21)) [Verticillium dahliae, Verticillium dahliae ATCC MYA-4575]
Natural substrates and products: quercetin + O2 -> 2-(3,4-dihydroxybenzoyloxy)-4,6-dihydroxybenzoate + CO + H+ [Verticillium dahliae, Verticillium dahliae ATCC MYA-4575]
Metals and ions: Cu2+ (activates) [Verticillium dahliae]
Inhibitors (-): Cu-EDTA (abolishes the quercetinase activity) [Verticillium dahliae]; kojic acid (abolishes the quercetinase activity) [Verticillium dahliae]; prohexadione-Ca (abolishes the quercetinase activity) [Verticillium dahliae]
Function: malfunction (the pathogenicity of VdQase knock-out mutants generated through Agrobacterium tumefasciens-mediated transformation is significantly reduced on susceptible potato cultivar Kennebec compared to wild-type isolates. Phenotype with a higher accumulation of flavonols in the stems of infected potatoes and a higher concentration of rutin in the leaves in response to the VdQase mutants as compared to wild-type isolates) [Verticillium dahliae]; physiological function (the enzyme is a cupin domain-containing protein with dioxygenase activity and quercetinase activity (VdQase) regulating Verticillium dahliaes pathogenicity in potato roots and contributing to counteraction against host defenses. Involvement of enzyme VdQase in the catabolism of quercetin and possibly other flavonols in planta. Involvement of VdQase in the interference with signaling, suggesting a role in pathogenicity. It is hypothesized that the by-product of dioxygenation 2-protocatechuoylphloroglucinolcarboxylic acid, after dissociating into phloroglucinol and protocatechuoyl moieties, becomes a starting point for benzoic acid and salicylic acid, thereby interfering with the jasmonate pathway and affecting the interaction outcome. These events may be key factors for Verticillium dahliaes in countering potato defenses and becoming notorious in the rhizosphere. Role of VdQase in rutin and quercetin utilization, overview) [Verticillium dahliae]
Expression: up-regulated (cell growth on rutin, quercetin, and naringenin induces the enzyme expression, while growth on phloroglucinol does not) [Verticillium dahliae]
Localisation: nucleus [Verticillium dahliae]
Source tissue: enzyme expression in cells grown on medium with rutin, quercetin, and naringenin is high, although low on phloroglucinol [Verticillium dahliae]
Variants: generation of VdQase knock-out mutants through Agrobacterium tumefasciens-mediated transformation, phenotypes, detailed overview [Verticillium dahliae]
Cloning: gene VDAG_02532, DNA and amino acid sequence determination and analysis, sequence comparisons and phylogenetic analysis [Verticillium dahliae]
Purification: separation of isozymes [Verticillium dahliae]
Names used: cupin domain-containing protein [Verticillium dahliae]; quercetinase [Verticillium dahliae]; VdQase [Verticillium dahliae]

Wojdyla, Z.; Borowski, T. DFT study of the mechanism of manganese quercetin 2,3-dioxygenase quest for origins of enzyme unique nitroxygenase activity and regioselectivity (2016), J. Biol. Inorg. Chem., 21, 475-489 .
Organisms: Bacillus subtilis
Reaction and mechanism: quercetin + O2 = 2-(3,4-dihydroxybenzoyloxy)-4,6-dihydroxybenzoate + CO + H+ (the enzyme incorporates both atoms of dioxygen into the substrate by cleaving the central heterocycle ring and releasing CO. The enzyme activates quercetin through deprotonation and the proton acceptor-Glu69 needs to reorient for the reaction to proceed. Energy profiles and reaction schemes for nonenzymatic nitroxygenation of quercetin monoanion. Transient and intermediate structures, catalytic mechaanism, detailed overview)
Natural substrates and products: quercetin + O2 -> 2-(3,4-dihydroxybenzoyloxy)-4,6-dihydroxybenzoate + CO + H+
Substrates and products: Mn-QDO in absence of O2 shows ability to react with nitroxyl (HNO)-singly reduced form of NO. HNO is incorporated into quercetin in the same manneras dioxygen, yet the reaction is strictly regioselective, as the only product is 2-((3,4-dihydroxyphenyl)(imino)methoxy)-4,6-dihydroxybenzoate
Metals and ions: Co2+ (activates, Co-QDO); Cu2+ (activates, Cu-QDO, during the reaction mechanism of Cu-QDO dioxygen binds to the metal ion of the Cu-QDO-quercetin complex, yielding a Cu2+-superoxo quercetin radical intermediate, which then forms a Cu2+-alkylperoxo complex, the alkylperoxo complex evolves into endoperoxide intermediate that decomposes to the product); Fe2+ (activates, Fe-QDO); Mn2+ (activates, Mn-QDO, Mn2+ i the preferred metal ion. Mn-QDO in absence of O2 shows ability to react with nitroxyl (HNO)-singly reduced form of NO. HNO is incorporated into quercetin in the same manner as dioxygen, yet the reaction is strictly regioselective, as the only product is 2-((3,4-dihydroxyphenyl)(imino) methoxy)-4,6-dihydroxybenzoate); QDO is a mononuclear metalloenzyme hosting various transition metal ions (Cu2+, Mn2+, Fe2+) in its active site depending on the origin of the protein, different metal complex structures, overview
Function: active site model, overview; physiological function (quercetin 2,3-dioxygenase (QDO) is an enzyme which accepts various transition metal ions as cofactors, and cleaves the heterocyclic ring of quercetin with consumption of dioxygen and release of carbon monoxide. QDO from Bacillus subtilis that binds Mn(II) displays an unprecedented nitroxygenase activity, whereby nitroxyl (HNO) is incorporated into quercetin cleavage products instead of dioxygen. The reaction proceeds with high regiospecificity, i.e. nitrogen and oxygen atoms of HNO are incorporated into specific fragments of the cleavage product. The reaction is an inherent property of the reactants, whereas the unique reactivity of Mn-QDO, as opposed to Co- or Fe-QDO that do not catalyze nitroxygenation. A nonenzymatic base-catalyzed reaction, which occurs in pH above 7.5, yields the same reaction products)
Names used: Co-QDO; Fe-QDO; manganese quercetin 2,3-dioxygenase; Mn-QDO; QDO

Saito, T.; Kawakami, T.; Yamanaka, S.; Okumura, M. Computational study of catalytic reaction of quercetin 2,4-dioxygenase (2015), J. Phys. Chem. B, 119, 6952-6962 .
Organisms: Aspergillus japonicus
Reaction and mechanism: quercetin + O2 = 2-(3,4-dihydroxybenzoyloxy)-4,6-dihydroxybenzoate + CO + H+ (reaction mechanism, overview. Quantum mechanics/molecular mechanics (QM/MM) and QM-only study on the oxidative ring-cleaving reaction of quercetin catalyzed by quercetin 2,4-dioxygenase, i.e. 2,4-QD, which has a mononuclear type 2 copper center and incorporates two oxygen atoms at C2 and C4 positions of the substrate. Dioxygen is more likely to bind to a Cu2+ ion than to a substrate radical, involving the dissociation of the substrate from the copper ion. Then a Cu2+-alkylperoxo complex can be generated. Steric effects of the protein environment contribute to maintain the orientation of the substrate dissociated from the copper center. A prior rearrangement of the Cu2+-alkylperoxo complex and a subsequent hydrogen bond switching assisted by the movement of Glu73 can facilitate formation of an endoperoxide intermediate selectively. Reaction mechanism for endoperoxide formation, overview)
Natural substrates and products: quercetin + O2 -> 2-(3,4-dihydroxybenzoyloxy)-4,6-dihydroxybenzoate + CO + H+
Metals and ions: Cu2+ (the enzyme has a mononuclear type 2 copper center, steric effects of the protein environment contribute to maintain the orientation of the substrate dissociated from the copper center. A prior rearrangement of the Cu2+-alkylperoxo complex and a subsequent hydrogen bond switching assisted by the movement of Glu73 can facilitate formation of an endoperoxide intermediate selectively)
Names used: 2,4-QD; quercetin 2,4-dioxygenase

Numata, T.; Saito, T.; Kawakami, T.; Yamanaka, S.; Okumura, M. Quantum mechanics study on synthetic model of copper-containing quercetin 2,4-dioxygenase (2016), Polyhedron, 136, 45-51 .
Organisms: Aspergillus japonicus
Reaction and mechanism: quercetin + O2 = 2-(3,4-dihydroxybenzoyloxy)-4,6-dihydroxybenzoate + CO + H+ (possible reaction mechanisms and pathways, kinetics, detailed overview)
Natural substrates and products: quercetin + O2 -> 2-(3,4-dihydroxybenzoyloxy)-4,6-dihydroxybenzoate + CO + H+
Substrates and products: computational study on the dioxygenation reaction of the substrate flavonolate (fla) by a synthetic model complex and related species mimicking quercetin 2,4-dioxygenases, overview. The reaction mechanism obtained for the present biomimetic complexes is substantially different from the plausible enzymatic reaction. All model complexes favor a single electron transfer from flavonolate to dioxygen over a valence tautomerism, and a subsequent intersystem crossing and a ring-closure lead to a formation of a 1,2-dioxetane intermediate instead of undergoing a direct formation of a precursor endoperoxide. The generation of the 1,2-dioxetane intermediate is shown to be the rate-determining step and inclusion of a carboxylate co-ligand can enhance the reactivity, rendering this process barrier-free. Proposal of a pathway, which can circumvent a non-enzymatic reaction by involving conversion from the 1,2-dioxetane to the endoperoxide with lower barriers; quercetin + O2 -> 2-(3,4-dihydroxybenzoyloxy)-4,6-dihydroxybenzoate + CO + H+ (cleavages of the C2-C3 and C3-C4 bonds of quercetin (Que) catalyzed by 2,4-QDs)
Metals and ions: Co2+ (activates); Cu2+ (activates, Cu2+-containing quercetin 2,4-dioxygenase); Fe2+ (activates); Mn2+ (activates); Ni2+ (activates); Zn2+ (activates)
Function: for bacterial 2,4-QDs in which Co2+ or Ni2+ is employed as a cofactor, direct electron transfer from the activated Que to dioxygen (path C) may occur in analogy with cofactor-free dioxygenases. The subsequent radical coupling via intersystem crossing leads to an ESΒO2 complex, because Co2+ and Ni2+ are expected to be redox-inactive in this process
Names used: 2,4-QD; Cu2+-containing 2,4-QD; quercetin 2,4-dioxygenase

Li, H.; Wang, X.; Tian, G.; Liu, Y. Insights into the dioxygen activation and catalytic mechanism of the nickel-containing quercetinase (2018), Catal. Sci. Technol., 8, 2340-2351 .
Organisms: Streptomyces sp. FLA
Protein: queD (A2VA43)
Metals and ions: Iron when the metal cofactor is replaced by an iron ion, the rate-limiting step switches from the Op-Od bond rotation to the collapse of the five-membered ring intermediate, corresponding to a free energy barrier of 30.3 kcal/mol; Nickel dioxygen shows two binding modes to the nickel ion, which can convert each other. Due to the overlap between the vacant d orbitals of nickel and the lone pair p orbitals of dioxygen and quercetin, electron transfer occurs from quercetin to dioxygen via the nickel center. Both dioxygen and quercetin can be activated by their binding to the nickel ion. The triplet reactant complex favors the catalytic reaction, and the whole reaction contains four elementary steps. A nonchemical process, the Op-Od bond rotation along the nickel center, is suggested to be rate-limiting with a free energy barrier of 19.9 kcal/mol
Function: metabolism during oxidative ring-cleaving, electron transfer occurs from the quercetin to dioxygen via the nickel ion. Both the dioxygen and substrate are activated by binding to the nickel ion. The catalytic reaction includes the first attack of the Od atom on the quercetin to form the C-O bond, the movement of the coordinated Op atom, the formation of a five-membered heterocyclic ring, and the synergetic cleavage of the O-O bond and C-C bonds. The movement of the coordinated Op atom is the rate-limiting step
Names used: QueD

Sun, Y.; Liu, Y.; Zhang, J.; Li, Y. Structure-reactivity relationship in ES models of Co(II)-containing quercetin 2,4-dioxygenase (2019), ChemistrySelect, 4, 13974-13982 .
Organisms: synthetic construct
Function: metabolism (design of model ligands 2NCOO, 3 N, 3NCOO, 4 N (L2NCOOH: 2-((benzyl(pyridin-2-ylmethyl)amino)methyl)benzoic acid, L3N: N-benzyl-1-(pyridin-2-yl)-N-(pyridin-2-ylmethyl)methanamine, L3NCOOH: 2-{[bis(pyridin-2-ylmethyl)amino]methyl}benzoic acid, L4N: tris(pyridin-2-ylmethyl)amine) and their complexes [CoIILn(fla)] (n: 2NCOO (1), 3 N (2), 3NCOO (3), 4 N (4); fla: 3-flavonolate) as ES models of the Co(II)-containing quercetin 2,4-dioxygenase. [CoLn(fla)] exhibits higher single turnover O2 reactivity to produce products similar to the enzymatic reaction, and the decreasing order of reactivity is 3 > 4 > 1 > 2. The reaction rate constant k shows linear correlation with E1/2(CoIII/II) and Epa(fla-/fla radical))

Hoof, S.; Limberg, C. The behavior of trispyrazolylborato-metal(II)-flavonolate complexes as functional models for bacterial quercetinase-assessment of the metal impact (2019), Inorg. Chem., 58, 12843-12853 .
Organisms: synthetic construct
Function: metabolism (compounds TpMesMFla (TpMes = hydrotris(3-mesityl)pyrazolylborate, M = Mn, Fe, Co, Ni, Zn, Fla = 3-hydroxyflavonolate) as models for 2,4-quercetin dioxygenase. The structures differ in the degree of delocalization in the chelate ring formed through the binding of the two O donors of the flavonolate to the metal center, the resulting trend (Zn/Fe > Co > Mn > Ni) is, not in line with the one that found when investigating the redox properties of the complexes by cyclic voltammetry (Zn > Fe > Ni > Co > Mn). The complexes exhibit exceptionally well-behaved quasi-reversible redox transitions. After the O2 reaction, salicylic acid is one of the products)

Jeong, D.; Sun, S.; Moon, D.; Cho, J. A functional model for quercetin 2,4-dioxygenase Geometric and electronic structures and reactivity of a nickel(II) flavonolate complex (2022), J. Inorg. Biochem., 226, 111632 .
Organisms: synthetic construct
Function: metabolism (the nickel(II) flavonolate complex bearing a tridentate macrocyclic ligand, [NiII(Me3-TACN)(Fl)(NO3)](H2O) (Me3-TACN = 1,4,7-trimethyl-1,4,7-triazacyclononane, Fl = 3-hydroxyflavone) is a functional model for QueD. The complex shows two isomers with respect to the direction of a flavonolate ligand. Two isomers commonly are in the octahedral geometry with a bidentate of flavonolate and a monodentate of nitrate as well as a tridentate binding of the Me3-TACN ligand. The spin state is a triplet state, and the two singly occupied molecular orbitals (SOMOs) lie energetically lower than the highest (doubly) occupied molecular orbital (HOMO). The HOMO shows an electron density localized in the flavonolate ligand)
Names used: QueD

Wang, W.J.; Wei, W.J.; Liao, R.Z. Deciphering the chemoselectivity of nickel-dependent quercetin 2,4-dioxygenase (2018), Phys. Chem. Chem. Phys., 20, 15784-15794 .
Organisms: Streptomyces sp. FLA
Protein: queD (A2VA43)
Function: metabolism (the reaction takes place via three major steps: attack of the superoxide on the C2 of the substrate pyrone ring to generate a Ni(II)-peroxide intermediate, formation of the second C-O bond between C4 and the peroxide to produce a peroxide bridge, and simultaneous cleavage of the C2-C3, C3-C4, and O1-O2 bonds with the formation of 2-protocatechuoylphloroglucinol carboxylic acid and carbon monoxide. The third step is rate-limiting, with a barrier of 17.4 kcal/mol. For the second C-O bond formation, an alternative pathway is that the peroxide attacks the C3 of the substrate pyrone ring, leading to the formation of a four-membered ring intermediate, which then undergoes concerted C2-C3 and O1-O2 bond cleavages to produce an alpha-keto acid. This pathway is associated with a barrier of 30.6 kcal/mol. When Glu74 is protonated, the 2,3-dioxygenolytic pathway, however, has a lower barrier (21.8 kcal/mol) than the 2,4-dioxygenolytic pathway)
Names used: QueD; quercetinase